PCDHGA12: pathway-derived functional interactions
Reactome functional interaction network. Organism: Homo sapiens.

PCDHGA12 is acted on by [catalysis, same complex, shared input] CTNNB1.
PCDHGA12 is acted on by [expression control] EP300.
PCDHGA12 is functionally linked, without direction, to [same complex, shared input] ACTA1, ACTA2, ACTB, ACTBL2, ACTC1, ACTG1, ACTG2, CTNNA2.
PCDHGA12 is functionally linked, without direction, to [same complex] CTNNA1, CTNNA3, CTNNAL1.
PCDHGA12 is functionally linked, without direction, to [shared input] CDH1, CDH10, CDH11, CDH12, CDH13, CDH15, CDH16, CDH17, CDH18, CDH19, CDH20, CDH22, CDH23, CDH24, CDH3, CDH4, CDH5, CDH6, CDH7, CDH8, CDH9, CDHR1, CDHR2, CELSR1, CELSR2, CELSR3, DCHS1, FAT1, FAT2, PCDH1, PCDH10, PCDH11X, PCDH11Y, PCDH12, PCDH15, PCDH20, PCDH7, PCDH8, PCDH9, PCDHA1, PCDHA10, PCDHA11, PCDHA12, PCDHA13, PCDHA2, PCDHA3, PCDHA4, PCDHA5, PCDHA6, PCDHA7, PCDHA8, PCDHA9, PCDHAC1, PCDHAC2, PCDHB1, PCDHB10, PCDHB11, PCDHB12, PCDHB13, PCDHB14, PCDHB15, PCDHB16, PCDHB2, PCDHB3, PCDHB4, PCDHB5, PCDHB6, PCDHB7, PCDHB8, PCDHGA1, PCDHGA10, PCDHGA11, PCDHGA2, PCDHGA3, PCDHGA5, PCDHGA6, PCDHGA7, PCDHGA8, PCDHGB1, PCDHGB2, PCDHGB4, PCDHGB6, PCDHGB7, PCDHGC3, PCDHGC4, PCDHGC5.